# 2,4-Hexadienal
KEGG compound C19249
Also called: (E,E)-2,4-Hexadienal

Properties:
- Formula: C6H8O
- Exact mass: 96.0575
- Mol weight: 96.13

Classification:
- Lipids > FA  Fatty acyls > FA06 Fatty aldehydes

Cross-references:
- CAS: 142-83-6
- PubChem: 124489921
- ChEBI: 82334
- LIPIDMAPS: LMFA06000006
